Acetate operon repressor (iclR, b4018, UniProt P16528)

Organism: Escherichia coli K-12 MG1655
General function: transcription, DNA-templated
Specific function: Regulation of the glyoxylate bypass operon (aceBAK), which encodes isocitrate lyase, malate synthase as well as isocitrate dehydrogenase kinase/phosphorylase. Glyoxylate disrupts the interaction with the promoter by favoring the inactive dimeric form. Pyruvate enhances promoter binding by stabilizing the tetrameric form.

Gene Ontology
Function: DNA binding; glyoxylate cycle; negative regulation of transcription, DNA-templated; protein-DNA complex; regulation of transcription, DNA-templated; sequence-specific DNA binding transcription factor activity; transcription, DNA-templated